Left side:
- kaempferol [kaempferol oxoanion]: CHEBI:58573; formula C15H9O6, charge -1; SMILES O=c1c([O-])c(-c2ccc(O)cc2)oc2cc(O)cc(O)c12
- 2 x reduced [NADPH--hemoprotein reductase]: GENERIC:11964; reactive part FMNH2 (CHEBI:57618)
- 2 x O2 [dioxygen]: CHEBI:15379; formula O2, charge 0; SMILES O=O
Right side:
- myricetin [myricetin(1−)]: CHEBI:58395; formula C15H9O8, charge -1; SMILES O=c1c([O-])c(-c2cc(O)c(O)c(O)c2)oc2cc(O)cc(O)c12
- 2 x oxidized [NADPH--hemoprotein reductase]: GENERIC:11965; reactive part FMN (CHEBI:58210)
- 2 x H2O [water]: CHEBI:15377; formula H2O, charge 0; SMILES O
- 2 x H(+) [hydron]: CHEBI:15378; formula H, charge 1; SMILES [H+]
Reaction SMILES (left to right): O=C1C([O-])=C(C2=CC=C(O)C=C2)OC2=C1C(O)=CC(O)=C2.CC1=C(C)C=C2C(=C1)NC1=C(NC(=O)NC1=O)N2C[C@H](O)[C@H](O)[C@H](O)COP(=O)([O-])[O-].CC1=C(C)C=C2C(=C1)NC1=C(NC(=O)NC1=O)N2C[C@H](O)[C@H](O)[C@H](O)COP(=O)([O-])[O-].O=O.O=O>>O=C1C([O-])=C(C2=CC(O)=C(O)C(O)=C2)OC2=C1C(O)=CC(O)=C2.CC1=C(C)C=C2C(=C1)/N=C1/C(=O)[N-]C(=O)N=C1N2C[C@H](O)[C@H](O)[C@H](O)COP(=O)([O-])[O-].CC1=C(C)C=C2C(=C1)/N=C1/C(=O)[N-]C(=O)N=C1N2C[C@H](O)[C@H](O)[C@H](O)COP(=O)([O-])[O-].[H]O[H].[H]O[H].[H+].[H+]
Status: approved, chemically balanced.

Enzymes curated in Swiss-Prot (7 proteins, 6 organisms):
- Crocosmia x crocosmiiflora (Montbretia) (Crocosmia aurea x Crocosmia pottsii): CYP75B138, Flavonoid 3',5'-hydroxylase CYP75B138 (A0A4D6Q414; physiological direction left-to-right; experimental; PMID:31004005)
- Petunia hybrida (Petunia): CYP75A1, Flavonoid 3',5'-hydroxylase 1 (P48418; physiological direction left-to-right; experimental; PMID:10476065); CYP75A3, Flavonoid 3',5'-hydroxylase 2 (P48419; physiological direction left-to-right; by similarity)
- Campanula medium (Canterbury bells): CYP75A6, Flavonoid 3',5'-hydroxylase (O04773; physiological direction left-to-right; by similarity)
- Eustoma russellianum (Showy prairie gentian) (Eustoma grandiflorum): CYP75A5, Flavonoid 3',5'-hydroxylase (Q96418; physiological direction left-to-right; by similarity)
- Gentiana triflora (Clustered gentian): CYP75A4, Flavonoid 3',5'-hydroxylase (Q96581; physiological direction left-to-right; by similarity)
- Solanum melongena (Eggplant) (Aubergine): CYP75A2, Flavonoid 3',5'-hydroxylase (P37120; physiological direction left-to-right; by similarity)

Literature: PMID:31004005

These participants make up RHEA:61120: kaempferol + 2 reduced [NADPH--hemoprotein reductase] + 2 O2 = myricetin + 2 oxidized [NADPH--hemoprotein reductase] + 2 H2O + 2 H(+)
Gene Ontology function: GO:0033772 flavonoid 3',5'-hydroxylase activity
Specific form of: a 3',5'-unsubstituted flavanone + 2 reduced [NADPH--hemoprotein reductase] + 2 O2 = a 3',5'-dihydroxyflavanone + 2 oxidized [NADPH--hemoprotein reductase] + 2 H2O + 2 H(+) (RHEA:55448)
